MNXR192589: 5-formiminotetrahydrofolate:L-glutamate N-formiminotransferase

Reaction: (6S)-5,6,7,8-tetrahydrofolate (MNXM1103936) + N-formimidoyl-L-glutamate (MNXM496) = 5-formimidoyltetrahydrofolate (MNXM1108550) + L-glutamate (MNXM741173)
Mass and charge balanced.
EC numbers: 2.1.2.5 (glutamate formimidoyltransferase)

The same reaction in each source database:
- KEGG R02287 (5-formiminotetrahydrofolate:L-glutamate N-formiminotransferase): 5-Formiminotetrahydrofolate + L-Glutamate <=> Tetrahydrofolate + N-Formimino-L-glutamate
- Rhea 15097: 5-formimidoyltetrahydrofolate + L-glutamate = N-formimidoyl-L-glutamate + (6S)-5,6,7,8-tetrahydrofolate
- SABIO-RK 2252: L-Glutamate + 5-Formiminotetrahydrofolate = 5,6,7,8-Tetrahydrofolate + N-Formimino-L-glutamate
- ModelSEED rxn01641 (5-Formiminotetrahydrofolate:L-glutamate N-formiminotransferase; 5-formimidoyltetrahydrofolate:L-glutamate N-formimidoyltransferase; R02287; formiminoglutamic acid transferase; formiminoglutamic formiminotransferase; glutamate formimidoyltransferase; glutamate formiminotransferase; glutamate formyltransferase): L-Glutamate + 5-Formiminotetrahydrofolate = Tetrahydrofolate + N-Formimino-L-glutamate
